MNXR145230: 6-hydroxycyclohex-1-ene-1-carbonyl-CoA:NAD+ 6-oxidoreductase

Reaction: NADH + H(+) + 6-oxocyclohex-1-ene-1-carbonyl-CoA = 6-hydroxycyclohex-1-ene-1-carbonyl-CoA + NAD(+)
Mass and charge balanced.
Compounds:
- NADH (MNXM10; chebi:57945), C21H27N7O14P2, charge -2, SMILES NC(=O)C1=CN([C@@H]2O[C@H](COP(=O)([O-])OP(=O)([O-])OC[C@H]3O[C@@H](N4C=NC5=C4N=CN=C5N)[C@H](O)[C@@H]3O)[C@@H](O)[C@H]2O)C=CC1
- H(+) (MNXM1; mnx:PROTON), H, charge 1, SMILES [H+]
- 6-oxocyclohex-1-ene-1-carbonyl-CoA (MNXM738177; chebi:76526), C28H38N7O18P3S, charge -4, SMILES CC(C)(COP(=O)([O-])OP(=O)([O-])OC[C@H]1O[C@@H](N2C=NC3=C2N=CN=C3N)[C@H](O)[C@@H]1OP(=O)([O-])[O-])[C@@H](O)C(=O)NCCC(=O)NCCSC(=O)C1=CCCCC1=O
- 6-hydroxycyclohex-1-ene-1-carbonyl-CoA (MNXM733397; chebi:57361), C28H40N7O18P3S, charge -4, SMILES CC(C)(COP(=O)([O-])OP(=O)([O-])OC[C@H]1O[C@@H](N2C=NC3=C2N=CN=C3N)[C@H](O)[C@@H]1OP(=O)([O-])[O-])[C@@H](O)C(=O)NCCC(=O)NCCSC(=O)C1=CCCCC1O
- NAD(+) (MNXM8; chebi:57540), C21H26N7O14P2, charge -1, SMILES NC(=O)C1=CC=C[N+]([C@@H]2O[C@H](COP(=O)([O-])OP(=O)([O-])OC[C@H]3O[C@@H](N4C=NC5=C4N=CN=C5N)[C@H](O)[C@@H]3O)[C@@H](O)[C@H]2O)=C1
EC numbers: 1.1.1.-; 1.1.1.368 (6-hydroxycyclohex-1-ene-1-carbonyl-CoA dehydrogenase)

The same reaction in each source database:
- KEGG R05581 (6-hydroxycyclohex-1-ene-1-carbonyl-CoA:NAD+ 6-oxidoreductase): 6-Hydroxycyclohex-1-ene-1-carbonyl-CoA + NAD+ <=> 6-Oxocyclohex-1-ene-1-carbonyl-CoA + NADH + H+
- MetaCyc HADTHAUERA-RXN: 6-hydroxycyclohex-1-ene-1-carbonyl-CoA + NAD+ <=> H+ + 6-oxocyclohex-1-ene-1-carbonyl-CoA + NADH
- Rhea 18265: 6-hydroxycyclohex-1-ene-1-carbonyl-CoA + NAD(+) = 6-oxocyclohex-1-ene-1-carbonyl-CoA + NADH + H(+)
- ModelSEED rxn03863 (R05581; 6-hydroxycyclohex-1-ene-1-carbonyl-CoA:NAD+ 6-oxidoreductase): NAD + 6-Hydroxycyclohex-1-enecarbonyl-CoA = NADH + H+ + 6-Ketoxycyclohex-1-ene-1-carboxyl-CoA
